Candidate Homo sapiens genes, from OCR of the figure and alias matching: TYRP1, TDO2, IDO1

Caption: Schematic illustration of Trp catabolism along the mammalian Kyn pathway.
Paper: Crosstalk between Tryptophan Metabolism and Cardiovascular Disease, Mechanisms, and Therapeutic Implications. Gang Liu, et al. Oxid Med Cell Longev. 2017;2017:1602074. PMC5362714, Figure 1
Pathway figure: Schematic illustration of Trp catabolism along the mammalian Kyn pathway
